POLR3E (polymerase (RNA) III (DNA directed) polypeptide E (80kD))
Signalling relations curated in SPIKE. Organism: Homo sapiens.

Member of: RNA Polymerase III Holoenzyme (complex)
Upstream: MYC activates (+) POLR3E by transcription regulation. MYC putative target genes [Zeller 2006, PMID 17093053]
Upstream: ATM regulates (effect not stated) POLR3E by phosphorylation [Matsuoka 2007, PMID 17525332]